A biosynthetic gene cluster
Organism: Agrobacterium sp. ZX09 (NCBI taxon 700516)
Biosynthetic class: saccharide
Locus: KT780309.1
Annotation: completeness unknown, quality questionable.

Genes, in cluster order
- sleX (ALI93238.1): exopolysaccharide production repressor protein
- sleU (ALI93239.1): glycosyltransferase. predicted role: biosynthetic, additional; domains Glycos_transf_2
- sleV (ALI93240.1): putative ketal pyruvate transferase
- sleW (ALI93241.1): glycosyltransferase. predicted role: biosynthetic, additional; domains Glycos_transf_2
- sleT (ALI93242.1): exopolysaccharide biosynthesis transport protein. predicted role: biosynthetic, additional; domains Polysacc_synt
- ALI93243.1: hypothetical protein
- sleA (ALI93244.1): succinoglycan biosynthesis protein
- sleB (ALI93245.1): endo-1,3-1,4-beta-glycanase
- sleC (ALI93246.1): glycosyltransferase
- sleD (ALI93247.1): glycosyltransferase. predicted role: biosynthetic, additional; domains Glycos_transf_2
- sleE (ALI93248.1): UDP-hexose transferase. predicted role: biosynthetic, additional; domains Glycos_transf_2
- sleF (ALI93249.1): glycosyltransferase. predicted role: biosynthetic, additional; domains Glycos_transf_2
- sleG (ALI93250.1): UTP-glucose-1-phosphate uridylyltransferase. predicted role: biosynthetic, additional
- sleH (ALI93251.1): chain-length determining protein. predicted role: biosynthetic, additional
- ALI93252.1: 2-hydroxyacid dehydrogenase. predicted role: biosynthetic, additional; domains 2-Hacid_dh_C
- ALI93253.1: transcriptional regulator. predicted role: regulatory

References: PMID 27678113

This cluster makes salecan (MIBiG BGC0001380).

Compounds
- salecan